Category: Carcinoma, Granular Cell
Organism: Homo sapiens
Source: DisGeNet, disease

Members (114):
1. ABL1, ACE, APC, APOA1, APOE, ARID1A, AZGP1, BCL2, BIRC5, CA1, CA2, CASP8, CCN2, CCND1, CDKN1C, CDKN2A, CEACAM1, CKB, CTNNB1, CXCL8, CYP19A1, CYP26A1, CYP2A6, CYP2E1, CYP7B1, DAPK1, DDR1, DNMT1, EEF2, EFEMP1, EGF, EGFR, ENO1, ERBB2, ESR1, ESR2, FAT4, FGF9, GAGE1, GAST, GHRL, GKN1, GMPR2, GPX3, GRB7, HOXA10, HRH4, HSPA8, HSPD1, ID3
2. IFNA13, IL1B, KCNQ1, KDR, KMT2A, KMT2C, KRAS, KRT20, KRT8, MET, MKI67, MMP14, MPP1, MSLN, MTOR, MUC2, MYC, NCOA3, NFKB1, NOS3, NPPA, NR1I2, OGG1, PAWR, PCNA, PGAM1, PGR, PHB1, PIK3CA, PLAU, PLCE1, PPARG, PRKD1, PRL, PTEN, PTGER1, PTGS2, PTPN11, PYCARD, RAMP2, RARB, RASSF1, ROBO1, RUNX3, SELENBP1, SERPINA1, SMARCC1, SOD2, SPP1, STAT3
3. STAT5A, STK11, SYCP1, TCF7L2, TGFB1, TNF, TNFRSF10A, TP53, TP63, TPM3, TYRP1, UGT2B17, VEGFA, VTI1A